ANKRD27 (ankyrin repeat domain 27 (VPS9 domain))
Signalling relations curated in SPIKE. Organism: Homo sapiens.

Interacts with: SMAD1 (Y2H) [PMID 15231748]